peptidyl-prolyl cis-trans isomerase FklB (fklB, PA4572)

Organism: Pseudomonas aeruginosa PAO1
Location: Cytoplasmic
General function: protein folding